# Protocadherin beta-4 (gene PCDHB4, UniProt Q9Y5E5, HMDBP07894, locus 5q31); also called PCDH-beta-4

Organism: Homo sapiens
Location: Cell membrane; Single-pass type I membrane protein
General function: Involved in calcium ion binding
Specific function: Potential calcium-dependent cell-adhesion protein. May be involved in the establishment and maintenance of specific neuronal connections in the brain
Domains: Cadherin (PF00028), Cadherin_2 (PF08266)

## Associated metabolites
Calcium

## Gene Ontology
Component: cell part; membrane; plasma membrane
Function: ion binding; cation binding; metal ion binding; binding; calcium ion binding
Process: cellular process; cell adhesion; cell-cell adhesion; homophilic cell adhesion

## References
PMID 15489334, PMID 10380929, PMID 11322959